Protein complexes predicted from mass spectrometry experiments, hu.MAP 3.0, confidence level 1 of 6 (1 is the highest)
Organism: Homo sapiens

Complex 02080.1: RBM43, PARP9, DTX3L
Complex 02081.1: CCDC51, NSG2
Complex 02082.1: HASPIN, PNMA2
Complex 02083.1: RIMOC1, SPMIP5
Complex 02084.1: SMCR8, C9orf72
Complex 02085.1: PLXNC1, INPP5D
Complex 02086.1: MCL1, PMAIP1
Complex 02087.1: INSIG1, CDH13, SEC14L1
Complex 02088.1: P2RY10, ABHD17C
Complex 02089.1: AIRE, CSTB, CTSH, VWA3B
Complex 02090.1: EIF2B2, EXOG
Complex 02091.1: ACOT4, MTERF3, CDKN2AIP
Complex 02092.1: LRCH4, ISM2
Complex 02093.1: PCM1, CEP68, LRRCC1
Complex 02094.1: DDX53, DDX43
Complex 02095.1: ENPP7, EPDR1
Complex 02096.1: UBC, RHOT2
Complex 02097.1: NXF3, NXT1
Complex 02098.1: BEND7, MBD3L1
Complex 02099.1: CD1B, ITPRIP, ALPK1
Complex 02100.1: FPGT, ZNF888, ZNF691, NARF
Complex 02101.1: CDK11B, CCNL2, SAP30BP, CCNL1, CDK11A
Complex 02102.1: RBM24, RBM38
Complex 02103.1: RPA1, RPA3, HMCES
Complex 02104.1: NME1, NME2
Complex 02105.1: ERAL1, MRPS27, MRPS17, MRPS2
Complex 02106.1: ZNF829, SMAP1
Complex 02107.1: TADA3, TAF6L
Complex 02108.1: ADH1B, HPN, ADH1A
Complex 02109.1: ARL3, ARL2BP
Complex 02110.1: UNC13B, DIRAS1, SLC9A5, ZNF274, DIRAS2
Complex 02111.1: COXFA4, NAXD, SIMC1, NUBPL, NTPCR, DNAJB11
Complex 02112.1: RXRA, RXRG, NR1H2
Complex 02113.1: MCM2, MCMBP
Complex 02114.1: PAPLN, THOP1
Complex 02115.1: H2AB1, P31941
Complex 02116.1: PDCD11, RPS19BP1, BBX, UTP14A, SENP3
Complex 02117.1: SPMIP4, AIFM3
Complex 02118.1: PRUNE1, PIANP
Complex 02119.1: APEX1, MAP4, CALD1, API5
